ACO2 (SGD:S000003736)
Organism: Saccharomyces cerevisiae S288C
Type: Gene Ontology causal activity model

Annotated activities:
- ACO2 has aconitate hydratase activity [sequence similarity: PMID 14576278]
- ACO2 acts in tricarboxylic acid cycle [mutant phenotype: PMID 30834327]
Other statements:
- ACO2 (located in mitochondrion) [high throughput direct assay: PMID 24769239]